Organism: Mus musculus
Source: PhosphoSitePlus regulatory sites

Modified sites with a known effect (4):
- S361 phosphorylation: TFLVRDAsTKMHGDY | domain SH2 | function: molecular association, regulation | process: signaling pathway regulation | note: impairs PI3K pathway activation; inhibits binding to to phospho-Tyr peptides | PMID 21825134
- Y467 phosphorylation: SREYDRLyEEYTRTS | domain PI3K_P85_iSH2 | process: cell cycle regulation; carcinogenesis, induced; cell motility, induced; cell growth, induced; apoptosis, inhibited | PMID 36310322
- S652 phosphorylation: TFLVRESsKQGCYAC | domain SH2 | function: molecular association, regulation | process: signaling pathway regulation | note: impairs PI3K pathway activation; inhibits binding to to phospho-Tyr peptides | PMID 21825134
- S690 phosphorylation: EPYNLYSsLKELVLH | domain SH2 | function: molecular association, regulation; intracellular localization; phosphorylation | process: signaling pathway regulation | protein binding: GAB1 (disrupted); IRS1 (disrupted) | note: inhibits AKT phosphorylation therefore it regulates PI3K/AKT and mTOR/S6 signaling pathway | PMID 22342344

Protein: Pik3r1 (phosphoinositide-3-kinase regulatory subunit 1)
Protein type: KINASE; Kinase, lipid; Motility/polarity/chemotaxis
UniProt: P26450
